Causal activity model. Organism: Homo sapiens.

1. ubiquitin ligase activator activity, enabled by ENTREP1 [direct assay: PMID 34927784]
   input: ITCH [PMID 34927784]
   occurs in: plasma membrane [PMID 34927784]
   part of: receptor internalization [PMID 34927784]
   directly positively regulates (+) step 2 (ITCH ubiquitin protein ligase activity) [direct assay: PMID 34927784]

2. ubiquitin protein ligase activity, enabled by ITCH [direct assay: PMID 34927784]
   input: CXCR4 [PMID 34927784]
   occurs in: plasma membrane [PMID 34927784]
   part of: receptor internalization [PMID 34927784]
   directly negatively regulates (-) step 3 (CXCR4 C-X-C motif chemokine 12 receptor activity) [direct assay: PMID 34927784]

3. C-X-C motif chemokine 12 receptor activity, enabled by CXCR4 [direct assay: PMID 28978524]
   part of: CXCL12-activated CXCR4 signaling pathway [PMID 28978524]

Gene products: CXCR4, ENTREP1, ITCH

Model: CXCR4 desensitization by ENTREP1 and ITCH (Human)